Organism: Homo sapiens

Causal relations, from stimulus to outcome:
1. propionic acid (chemical) [extracellular] up-regulates the activity of FFAR2 [receptor] by chemical activation.
  Evidence (PMID 31160049; Homo sapiens, HEK-293A cell; Ligand-GPCR dataset): Here we systematically quantified ligand-induced interactions between 148 GPCRs and all 11 unique G alpha subunit C-termini. For each receptor, we probed chimeric G alpha subunit activation via a transforming growth factor-alpha (TGF alpha) shedding response in HEK293 cells lacking endogenous Gq/11- and G12/13- signaling.   We defined positive coupling if any member of the subfamily scored LogRAi ≥ -1 and negative coupling if all of the members scored LogRAi < -1 (Figure 3A-B). ROC analysis gives AUC = 0.78 (Figure S4A) when considering high-confidence known coupling data and suggested a threshold of LogRAi ≥ -1.0 for defining true couplings.   The score associated to this interaction has a LogRAi ≥ -1.0.
2. propionic acid (chemical) [extracellular] up-regulates the activity of FFAR3 [receptor] by chemical activation.
  Evidence (PMID 31160049; Homo sapiens; Ligand-GPCR dataset): Here we systematically quantified ligand-induced interactions between 148 GPCRs and all 11 unique G alpha subunit C-termini. For each receptor, we probed chimeric G alpha subunit activation via a transforming growth factor-alpha (TGF alpha) shedding response in HEK293 cells lacking endogenous Gq/11- and G12/13- signaling.   We defined positive coupling if any member of the subfamily scored LogRAi ≥ -1 and negative coupling if all of the members scored LogRAi < -1 (Figure 3A-B). ROC analysis gives AUC = 0.78 (Figure S4A) when considering high-confidence known coupling data and suggested a threshold of LogRAi ≥ -1.0 for defining true couplings.   The score associated to this interaction has a LogRAi ≥ -1.0.
3. decanoic acid (chemical) [extracellular] up-regulates the activity of GPR84 [receptor] by chemical activation.
  Evidence (PMID 31160049; Homo sapiens, HEK-293A cell; Ligand-GPCR dataset): Here we systematically quantified ligand-induced interactions between 148 GPCRs and all 11 unique G alpha subunit C-termini. For each receptor, we probed chimeric G alpha subunit activation via a transforming growth factor-alpha (TGF alpha) shedding response in HEK293 cells lacking endogenous Gq/11- and G12/13- signaling.   We defined positive coupling if any member of the subfamily scored LogRAi ≥ -1 and negative coupling if all of the members scored LogRAi < -1 (Figure 3A-B). ROC analysis gives AUC = 0.78 (Figure S4A) when considering high-confidence known coupling data and suggested a threshold of LogRAi ≥ -1.0 for defining true couplings.   The score associated to this interaction has a LogRAi ≥ -1.0.
4. TGFB1 (Transforming growth factor beta-1 proprotein) [extracellular] up-regulates the activity of TGFB1 [extracellular] by binding.
  Evidence (PMID 16885528; Homo sapiens): The active form of TGF-beta is a dimer stabilized by hydrophobic interactions and usually further strengthened by an intersubunit disulfide bridge.
5. TGFB1 [extracellular] up-regulates the activity of TGFBR1 [receptor] by binding.
  Evidence (PMID 22326956; Homo sapiens): TGF-beta signaling mediates a wide range of biological activities in development and disease. TGF-beta ligands signal through heterodimeric type I and type II receptors (TGF-beta receptor type I [TbetaRI, also known as ALK5 and TGFBR1] and TbetaRII) that are members of the serine/threonine kinase family.
  Evidence (PMID 22703233; Homo sapiens): TGFbeta signals are transmitted via a cell surface receptor complex consisting of the TGFbeta type I receptor (TbetaRI) and TGFbeta type II receptor (TbetaRII). To initiate signal transduction, TGFbeta binds to TbetaRII, which in turn recruits TbetaRI, leading to the formation of a tetrameric receptor complex.
  Evidence (PMID 22326956; Homo sapiens): In Tgfbr2fl/fl control MEPM cells, radioactive TGF-β2 ligands (12.5 kDa) bind to TβRI (53 kDa), TβRII (70 kDa), and TβRIII (100–200 kDa, highly glycosylated molecule) and form the ligand-receptor complexes of TβRI::TGF-β2 (65.5 kDa), TβRII::TGF-β2 (82.5 kDa), and TβRIII::TGF-β2 (112.5–212.5 kDa)
6. TGFB1 [extracellular] up-regulates TGFBR1 [receptor] by binding.
  Evidence (PMID 26194464; Homo sapiens): TGF-b ligands bind to TGF-b type II receptor (TbRII), which transphosphorylates and activates TGF-b type I receptor (TbRI).
7. GCG (Pro-glucagon) [extracellular] up-regulates the activity of GLP1R [receptor] by binding.
  Evidence (PMID 35065096; Homo sapiens, pancreatic beta cell): GLP-1 and GIP exert their physiological actions via stimulation of the two G protein-coupled receptors (GPCRs): the GLP-1 receptor (GLP-1R) and the GIP receptor (GIPR), respectively.
8. IGF2 (Insulin-like growth factor 2) [extracellular] up-regulates the activity of IGF1R [receptor] by binding.
  Evidence (PMID 22810696; Homo sapiens): These results strongly suggest that the IGF2–IGF1R–IRS2 axis signals to PI3K in CRC and imply that therapeutic targeting of the pathway could act to block PI3K activity in this subset of patients.
9. GAST (Gastrin) [extracellular] up-regulates CCKBR [receptor] by binding.
  Evidence (PMID 10368033; Homo sapiens, brain): A segment of five amino acids in the second extracellular loop of the cck-b receptor was shown to be essential for the high affinity of the natural peptide agonits, gastrin,
10. WNT1 (Proto-oncogene Wnt-1) [extracellular] up-regulates the activity of LRP5 [receptor] by binding.
  Evidence (PMID 21078818; Homo sapiens, HEK-293 cell): Ligands such as wnt1, wnt3a, and wnt8 couple the seventransmembrane domain receptor frizzled (fzd) and the single-membrane-spanning low-density receptor-related protein 5/6 (lrp5/6) to activate wnt?Beta-catenin signaling.
  Evidence (PMID 15578921; Homo sapiens): Wnt proteins bind to the frizzled receptors and lrp5/6 co-receptors, and through stabilizing the critical mediator betBeta-catenin, initiate a complex signaling cascade that plays an important role in regulating cell proliferation and differentiation.
11. CCK (Cholecystokinin) [extracellular] up-regulates CCKBR [receptor] by binding.
  Evidence (PMID 10368033; Homo sapiens): Cck8 interacts with nanomolar affinities with two different receptors designated cck-a and cck-b
12. CCK [extracellular] up-regulates CCKAR [receptor] by binding.
  Evidence (PMID 10368033; Homo sapiens): Cck8 interacts with nanomolar affinities with two different receptors designated cck-a and cck-b
13. GHRL (Appetite-regulating hormone) [extracellular] up-regulates GHSR [receptor] by binding.
  Evidence (PMID 15070777; Homo sapiens): In contrast to wild-type mice, acute treatment of ghsr- mice with ghrelin stimulated neither gh release nor food intake, showing that the ghsr is a biologically relevant ghrelin receptor.
14. DNA_damage (stimulus) [extracellular] up-regulates ATM (indirect).
  Evidence (PMID 21034966; Homo sapiens): the ATM-Chk2 and ATR-Chk1 pathways, which are activated by DNA double-strand breaks (DSBs) and single-stranded DNA respectively.
15. DNA_damage (stimulus) [extracellular] up-regulates the activity of ATM (indirect).
  Evidence (PMID 12556884; Homo sapiens, HEK-293 cell): Cellular irradiation induces rapid intermolecular autophosphorylation of serine 1981 that causes dimer dissociation and initiates cellular ATM kinase activity. Most ATM molecules in the cell are rapidly phosphorylated on this site after doses of radiation as low as 0.5 Gy, and binding of a phosphospecific antibody is detectable after the introduction of only a few DNA double-strand breaks in the cell. Activation of the ATM kinase seems to be an initiating event in cellular responses to irradiation.
16. ERBB2 (Receptor tyrosine-protein kinase erbB-2) [receptor] up-regulates ERBB2 [receptor] by phosphorylation at Tyr1221 (SPAFDNLyYWDQDPP), Tyr1248 (PTAENPEyLGLDVPV), Tyr1222 (PAFDNLYyWDQDPPE), Tyr1196 (GAVENPEyLTPQGGA).
  Evidence (PMID 1706616; Homo sapiens, breast): However, each of these peptides contains tyrosines that correspond to major autophosphorylation sites of the epidermal growth factor receptor, suggesting that, in addition to y1023 and y1248, y1139 and y1222 also serve as autophosphorylation sites of her2.
  Evidence (PMID 15156151; Homo sapiens): Stimulation of these molecules, however, failed to induce efficient cell migration in the absence of neu/erbb2 phosphorylation at tyr 1201 or tyr 1227
17. ERBB2 [receptor] up-regulates the activity of ERBB2 [receptor] by phosphorylation at Tyr1023 (DLVDAEEyLVPQQGF), Tyr1248 (PTAENPEyLGLDVPV), Tyr1222 (PAFDNLYyWDQDPPE), Tyr1139 (TCSPQPEyVNQPDVR).
  Evidence (PMID 1706616; Homo sapiens): Y1023 and Y1248, Y1139 and Y1222 also serve as autophosphorylation sites of HER2.
18. ERBB2 [receptor] down-regulates ERBB2 [receptor] by phosphorylation at Tyr1112 (DPSPLQRySEDPTVP).
  Evidence (PMID 1706616; Homo sapiens, breast): However, each of these peptides contains tyrosines that correspond to major autophosphorylation sites of the epidermal growth factor receptor, suggesting that, in addition to y1023 and y1248, y1139 and y1222 also serve as autophosphorylation sites of her2.
19. ERBB2 [receptor] up-regulates GRB2 by relocalization.
  Evidence (PMID 14967450; Homo sapiens): All erbb ligands and receptors couple to activation of the ras-mapk pathway, either directly through sh2 domain-mediated recruitment of grb-2 or indirectly through ptb domain-mediated binding of the shc adaptor
20. PTGES (Prostaglandin E synthase) up-regulates the quantity of prostaglandin E2 (small molecule) by chemical modification.
  Evidence (PMID 21983014; Homo sapiens): The mPGES-1, one of three PGE2 synthases, is barely basally expressed, but is inducible by different stimuli and frequently co-expressed with COX-2. COX-2, mPGES-1 and PGE2 are enhanced during pain, inflammatory processes and in several cancer cells
21. PTEN (Phosphatidylinositol 3,4,5-trisphosphate 3-phosphatase and dual-specificity protein phosphatase PTEN) up-regulates the activity of PTEN by dephosphorylation at Thr383 (HYRYSDTtDSDPENE), Ser380 (EPDHYRYsDTTDSDP), Thr382 (DHYRYSDtTDSDPEN).
  Evidence (PMID 22413754; Homo sapiens): Overall, our results suggest that PTEN autodephosphorylation may be a critical event in this process; thus a major protein substrate for PTEN may be PTEN itself. Various studies have demonstrated that PTEN is itself a phosphoprotein, and that the major sites of phosphorylation are found in an acidic stretch (DHYRYSDTTDSDPENE) near the C-terminus [1]. This prompted us to consider whether PTEN may autodephosphorylate these sites
22. PTEN down-regulates the activity of PIK3CA (indirect).
  Evidence (PMID 18794881; Homo sapiens): The pten tumour suppressor is a lipid and protein phosphatase that inhibits phosphoinositide 3-kinase (pi3k)-dependent by dephosphorylating phosphatidylinositol 3,4,5-trisphosphate (ptdinsp(3)).
23. FFAR3 (Free fatty acid receptor 3) [receptor] up-regulates the activity of GNAI3 by binding.
  Evidence (PMID 31160049; Homo sapiens; GPCR-Ga dataset): Here we systematically quantified ligand-induced interactions between 148 GPCRs and all 11 unique G alpha subunit C-termini. For each receptor, we probed chimeric G alpha subunit activation via a transforming growth factor-alpha (TGF alpha) shedding response in HEK293 cells lacking endogenous Gq/11- and G12/13- signaling.   We defined positive coupling if any member of the subfamily scored LogRAi ≥ -1 and negative coupling if all of the members scored LogRAi < -1 (Figure 3A-B). ROC analysis gives AUC = 0.78 (Figure S4A) when considering high-confidence known coupling data and suggested a threshold of LogRAi ≥ -1.0 for defining true couplings.   The score associated to this interaction has a LogRAi ≥ -1.0.
24. FFAR3 [receptor] up-regulates the activity of GNAI1 by binding.
  Evidence (PMID 31160049; Homo sapiens, HEK-293A cell; GPCR-Ga dataset): Here we systematically quantified ligand-induced interactions between 148 GPCRs and all 11 unique G alpha subunit C-termini. For each receptor, we probed chimeric G alpha subunit activation via a transforming growth factor-alpha (TGF alpha) shedding response in HEK293 cells lacking endogenous Gq/11- and G12/13- signaling.   We defined positive coupling if any member of the subfamily scored LogRAi ≥ -1 and negative coupling if all of the members scored LogRAi < -1 (Figure 3A-B). ROC analysis gives AUC = 0.78 (Figure S4A) when considering high-confidence known coupling data and suggested a threshold of LogRAi ≥ -1.0 for defining true couplings.   The score associated to this interaction has a LogRAi ≥ -1.0.
25. FFAR2 (Free fatty acid receptor 2) [receptor] up-regulates the activity of GNAS by binding.
  Evidence (PMID 31160049; Homo sapiens; GPCR-Ga dataset): Here we systematically quantified ligand-induced interactions between 148 GPCRs and all 11 unique G alpha subunit C-termini. For each receptor, we probed chimeric G alpha subunit activation via a transforming growth factor-alpha (TGF alpha) shedding response in HEK293 cells lacking endogenous Gq/11- and G12/13- signaling.   We defined positive coupling if any member of the subfamily scored LogRAi ≥ -1 and negative coupling if all of the members scored LogRAi < -1 (Figure 3A-B). ROC analysis gives AUC = 0.78 (Figure S4A) when considering high-confidence known coupling data and suggested a threshold of LogRAi ≥ -1.0 for defining true couplings.   The score associated to this interaction has a LogRAi ≥ -1.0.
26. LRP5 (Low-density lipoprotein receptor-related protein 5) [receptor] destabilizes GSK3B/Axin/APC (complex) by relocalization.
  Evidence (PMID 11336703; Homo sapiens): Lrp-5, a close homolog of lrp-6 (hey et al., 1998), functions as a coreceptor for wnt proteins in mammalian cells and that it can transduce the canonical wnt signals, at least in part by binding and recruiting axin to membranes
27. IGF1R (Insulin-like growth factor 1 receptor) [receptor] up-regulates IGF1R [receptor] by phosphorylation at Tyr1165 (RDIYETDyYRKGGKG), Tyr973 (RLGNGVLyASVNPEY).
  Evidence (PMID 7493944; Homo sapiens): Insulin and insulin-like growth factor (IGF-I) receptors are heterotetrameric proteins consisting of two alpha-and two beta-subunits and members of the transmembrane tyrosine kinase receptors. Specific ligand binding to the receptor triggers a cascade of intracellular events, which begins with autophosphorylation of several tyrosine residues of the beta-subunit of the receptor.
  Evidence (PMID 7493944; in vitro): The insulin-like growth factor type I (IGF-I) receptor can become tyrosine phosphorylated and enzymatically activated either in response to ligand or because of the activity of the Src tyrosine kinase. We mapped the sites of IGF-I receptor autophosphorylation to peptides representing three different receptor domains: tyrosines 943 and 950 in the juxtamembrane region; tyrosines 1131, 1135, and 1136 within the kinase domain; and tyrosine 1316 in the carboxyl-terminal domain.
28. IGF1R [receptor] up-regulates the activity of IGF1R [receptor] by phosphorylation at Tyr1161 (FGMTRDIyETDYYRK), Tyr1346 (SFDERQPyAHMNGGR), Tyr1166 (DIYETDYyRKGGKGL), Tyr980 (YASVNPEyFSAADVY).
  Evidence (PMID 7493944; Homo sapiens): Insulin and insulin-like growth factor (igf-i) receptors are heterotetrameric proteins consisting of two alpha-and two beta-subunits and members of the transmembrane tyrosine kinase receptors. Specific ligand binding to the receptor triggers a cascade of intracellular events, which begins with autophosphorylation of several tyrosine residues of the beta-subunit of the receptor.
  Evidence (PMID 8940173; in vitro): The insulin-like growth factor type I (IGF-I) receptor can become tyrosine phosphorylated and enzymatically activated either in response to ligand or because of the activity of the Src tyrosine kinaseWe mapped the sites of IGF-I receptor autophosphorylation to peptides representing three different receptor domains: tyrosines 943 and 950 in the juxtamembrane region; tyrosines 1131, 1135, and 1136 within the kinase domain; and tyrosine 1316 in the carboxyl-terminal domain.
  Evidence (PMID 7493944; in vitro): The insulin-like growth factor type I (IGF-I) receptor can become tyrosine phosphorylated and enzymatically activated either in response to ligand or because of the activity of the Src tyrosine kinase. We mapped the sites of IGF-I receptor autophosphorylation to peptides representing three different receptor domains: tyrosines 943 and 950 in the juxtamembrane region; tyrosines 1131, 1135, and 1136 within the kinase domain; and tyrosine 1316 in the carboxyl-terminal domain.
29. IGF1R [receptor] up-regulates IRS2 by phosphorylation.
  Evidence (PMID 10471495; Homo sapiens): Our results reveal that igf-1 receptors promote beta-cell development and survival through the irs-2 signalling pathway.
30. CCKAR (Cholecystokinin receptor type A) [receptor] up-regulates GNAQ by binding.
  Evidence (PMID 11313903; Homo sapiens, prostate gland cancer cell, lung cancer cell): These neuropeptides, including gastrin-releasing peptide, neuromedin b, neurotensin, gastrin, cholecystokinin and arginine vasopressin bind seven transmembrane-spanning receptors that couple to heterotrimeric g proteins. Studies with human small cell lung cancer (sclc) cells support a requirement for balanced signaling through g(q) and g(12/13) proteins leading to intracellular ca2+ mobilization, pkc activation and regulation of the erk and jnk map kinase pathways.
31. CCKBR (Gastrin/cholecystokinin type B receptor) [receptor] up-regulates the activity of GNAQ by binding.
  Evidence (PMID 31160049; Homo sapiens, HEK-293A cell; GPCR-Ga dataset): Here we systematically quantified ligand-induced interactions between 148 GPCRs and all 11 unique G alpha subunit C-termini. For each receptor, we probed chimeric G alpha subunit activation via a transforming growth factor-alpha (TGF alpha) shedding response in HEK293 cells lacking endogenous Gq/11- and G12/13- signaling.   We defined positive coupling if any member of the subfamily scored LogRAi ≥ -1 and negative coupling if all of the members scored LogRAi < -1 (Figure 3A-B). ROC analysis gives AUC = 0.78 (Figure S4A) when considering high-confidence known coupling data and suggested a threshold of LogRAi ≥ -1.0 for defining true couplings.   The score associated to this interaction has a LogRAi ≥ -1.0.
32. TGFBR1 (TGF-beta receptor type-1) [receptor] up-regulates the activity of SMAD3 by phosphorylation at Ser423 (SPSIRCSsVS), Ser425 (SIRCSSVs).
  Evidence (PMID 19458083; Mus musculus, Mv1Lu cell, C2C12 cell): A major event leading to smad3 activation is the tgf-beta-induced, tbetari-mediated phosphorylation at two c-terminal serine residues, ser-423 and ser-425, which triggers dissociation of smad3 from its receptors to form a complex with smad4 and accumulate in the nucleus
  Evidence (PMID 19458083; Mus musculus, Mv1Lu cell, C2C12 cell): A major event leading to Smad3 activation is the TGF-beta-induced, TbetaRI-mediated phosphorylation at two C-terminal serine residues, Ser-423 and Ser-425, which triggers dissociation of Smad3 from its receptors to form a complex with Smad4 and accumulate in the nucleus
  Evidence (PMID 19701891; Homo sapiens): The binding of TGF‐β1 to its receptor complex activates the intracellular kinase domain of TGF‐βRII, which leads to the phosphorylation and activation of Smad2, Smad3 and Smad4 as well as non‐Smad proteins (Smad‐independent pathway)
33. TGFBR1 [receptor] up-regulates ERK1/2 (protein family) (indirect).
  Evidence (PMID 26194464; Homo sapiens): TbRI phosphorylates not only the C-termini of R-Smads but also activates various protein kinases including mitogen-activated protein kinases (MAPKs): extracellular signal regulated kinase (ERK), c-Jun N-terminal kinase (JNK) and p38 MAPK (p38), which then phosphorylate the variable linker regions of R-Smad
34. GLP1R (Glucagon-like peptide 1 receptor) [receptor] up-regulates the activity of GNAS by binding.
  Evidence (PMID 35065096; Homo sapiens, pancreatic beta cell): The GPCRs are allocated in five families where the GLP-1R and GIPR are found within the secretin family, also classified as class B [31,32]. Upon stimulation by an extracellular stimuli (ligand), GPCRs undergo conformational changes, and triggers downstream intracellular signals by coupling with G proteins (or other intracellular proteins such as arrestins), causing a wide range of both physiological and pathological processes.To stimulate insulin secretion, and in the presence of elevated blood glucose concentrations, GLP-1R activation in pancreatic beta cells promote recruitment and activation of Gαs protein leading to adenylate cyclase-mediated cAMP production, elevation of Ca2+, and ERK1/2 phosphorylation (Fig. 3)
35. GHSR (Growth hormone secretagogue receptor type 1) [receptor] up-regulates the activity of GNAI3 by binding.
  Evidence (PMID 31160049; Homo sapiens, HEK-293A cell; GPCR-Ga dataset): Here we systematically quantified ligand-induced interactions between 148 GPCRs and all 11 unique G alpha subunit C-termini. For each receptor, we probed chimeric G alpha subunit activation via a transforming growth factor-alpha (TGF alpha) shedding response in HEK293 cells lacking endogenous Gq/11- and G12/13- signaling.   We defined positive coupling if any member of the subfamily scored LogRAi ≥ -1 and negative coupling if all of the members scored LogRAi < -1 (Figure 3A-B). ROC analysis gives AUC = 0.78 (Figure S4A) when considering high-confidence known coupling data and suggested a threshold of LogRAi ≥ -1.0 for defining true couplings.   The score associated to this interaction has a LogRAi ≥ -1.0.
36. GHSR [receptor] up-regulates the activity of GNAI1 by binding.
  Evidence (PMID 31160049; Homo sapiens, HEK-293A cell; GPCR-Ga dataset): Here we systematically quantified ligand-induced interactions between 148 GPCRs and all 11 unique G alpha subunit C-termini. For each receptor, we probed chimeric G alpha subunit activation via a transforming growth factor-alpha (TGF alpha) shedding response in HEK293 cells lacking endogenous Gq/11- and G12/13- signaling.   We defined positive coupling if any member of the subfamily scored LogRAi ≥ -1 and negative coupling if all of the members scored LogRAi < -1 (Figure 3A-B). ROC analysis gives AUC = 0.78 (Figure S4A) when considering high-confidence known coupling data and suggested a threshold of LogRAi ≥ -1.0 for defining true couplings.   The score associated to this interaction has a LogRAi ≥ -1.0.
37. GPR84 (G protein-coupled receptor 84) [receptor] up-regulates the activity of GNAI1 by binding.
  Evidence (PMID 31160049; Homo sapiens, HEK-293A cell; GPCR-Ga dataset): Here we systematically quantified ligand-induced interactions between 148 GPCRs and all 11 unique G alpha subunit C-termini. For each receptor, we probed chimeric G alpha subunit activation via a transforming growth factor-alpha (TGF alpha) shedding response in HEK293 cells lacking endogenous Gq/11- and G12/13- signaling.   We defined positive coupling if any member of the subfamily scored LogRAi ≥ -1 and negative coupling if all of the members scored LogRAi < -1 (Figure 3A-B). ROC analysis gives AUC = 0.78 (Figure S4A) when considering high-confidence known coupling data and suggested a threshold of LogRAi ≥ -1.0 for defining true couplings.   The score associated to this interaction has a LogRAi ≥ -1.0.
38. GPR84 [receptor] up-regulates the activity of GNAI3 by binding.
  Evidence (PMID 31160049; Homo sapiens, HEK-293A cell; GPCR-Ga dataset): Here we systematically quantified ligand-induced interactions between 148 GPCRs and all 11 unique G alpha subunit C-termini. For each receptor, we probed chimeric G alpha subunit activation via a transforming growth factor-alpha (TGF alpha) shedding response in HEK293 cells lacking endogenous Gq/11- and G12/13- signaling.   We defined positive coupling if any member of the subfamily scored LogRAi ≥ -1 and negative coupling if all of the members scored LogRAi < -1 (Figure 3A-B). ROC analysis gives AUC = 0.78 (Figure S4A) when considering high-confidence known coupling data and suggested a threshold of LogRAi ≥ -1.0 for defining true couplings.   The score associated to this interaction has a LogRAi ≥ -1.0.
39. prostaglandin E2 (small molecule) up-regulates AKT1 by chemical activation.
  Evidence (PMID 16293724; Homo sapiens): Pge2 also stimulated akt activity in a pi3k-dependent manner.
40. prostaglandin E2 (small molecule) up-regulates PTGER2 [receptor] by chemical activation.
  Evidence (PMID 15299086; Homo sapiens): Pge2 acts via four ep receptors termed ep1 to ep4.
41. PIK3CA (Phosphatidylinositol 4,5-bisphosphate 3-kinase catalytic subunit alpha isoform) up-regulates Survival (phenotype) (indirect).
  Evidence (PMID 14665640; Chlorocebus aethiops, COS cell): Signal transduction pathways triggered by Tie2 have been extensively examined. Tyr-1101of Tie2 directly associates in a phosphotyrosine (pTyr)-dependent manner with the p85 regulatory subunit of phosphatidylinositol (PI) 3-kinase, which in turn activate PI 3-kinase, leading to cell motility and survival
42. GRB2 (Growth factor receptor-bound protein 2) up-regulates the activity of SOS1 by relocalization.
  Evidence (PMID 10570290; Homo sapiens, U-937 cell; GRB2 associated guanine nucleotide exchange factor Sos activates Ras through the exchange of GDP for GTP): Grb2 binds and activates sos, which then activates ras, and this activates p110 independently of p85.
  Evidence (PMID 8479541; Homo sapiens; GRB2 associated guanine nucleotide exchange factor Sos activates Ras through the exchange of GDP for GTP): Furthermore, our results indicate that the interaction domains of sos1 and grb2 have evolved so as to bind ligands not with maximal strength but with specificities and affinities that maintain cooperativity. Grb2 binds and activates sos, which then activates ras, and this activates p110 independently of p85.
  Evidence (PMID 23452850; Mus musculus, embryonic cell line; GRB2 associated guanine nucleotide exchange factor Sos activates Ras through the exchange of GDP for GTP): Interaction domains of sos1/grb2 are finely tuned for cooperative control of embryonic stem cell fate.
43. ATM (Serine-protein kinase ATM) up-regulates the activity of ATM by phosphorylation at Ser1893 (PANLDSEsEHFFRCC), Ser2996 (QECKRNLsDIDQSFN), Ser367 (DTRSLEIsQSYTTTQ), Ser1981 (SLAFEEGsQSTTISS).
  Evidence (PMID 21149446; Homo sapiens): In human cells, the activation process involves autophosphorylation on three sites (ser367, ser1893, and ser1981) and acetylation on lys3016. We now describe the identification of a new atm phosphorylation site, thr(p)1885 and an additional autophosphorylation site, ser(p)2996, that is highly dna damage-inducible.
44. ATM acts, with unknown effect, on ATM by phosphorylation at Ser440 (SPLLMILsQLLPQQR).
  Evidence (PMID 10608806; in vitro): Putative ATM in vitro targets include p95/nibrin, Mre11, Brca1, Rad17, PTS, WRN, and ATM (S440) itself.
45. ATM stabilizes TP53 [nuclear factor] by phosphorylation at Ser46 (AMDDLMLsPDDIEQW), Ser15 (PSVEPPLsQETFSDL), Ser20 (PLSQETFsDLWKLLP), Ser9 (EEPQSDPsVEPPLSQ).
  Evidence (PMID 11875057; Homo sapiens): In response to ionizing radiation (ir), atm, the gene product mutated in ataxia telangiectasia, stabilizes and activates p53 through phosphorylation of ser15 and (indirectly) ser20. Here we show that phosphorylation of p53 on ser46, a residue important for p53 apoptotic activity, as well as on ser9, in response to ir also is dependent on the atm protein kinase. one pathway involves the phosphorylation of p53 and its negative regulator mdm2 by ataxia telangiectasia mutated (atm) and chk2 causing p53 activation and stabilization.
  Evidence (PMID 17157788; Homo sapiens): Atm/atr are generally sensors of dna damage, but, together with the checkpoint kinases chk1 and chk2, they also function as response effectors by phosphorylation of key substrates, such as p53, brca1, and nbs1. In particular, p53 phosphorylation leads to protein accumulation and activation, which in turn promotes cell-cycle arrest or apoptosis.
  Evidence (PMID 20663147; Homo sapiens, HaCaT cell): DeltaNp63alpha depletion by RNAi reduces steady-state ATM mRNA and protein levels, and attenuates p53 Serine-15 phosphorylation. Conversely, ectopic expression of DeltaNp63alpha in p63-null tumour cells stimulates ATM transcription and p53 Serine-15 phosphorylation
  Evidence (PMID 15254178; Homo sapiens, U2-OS cell): Although the stabilization of p53 was apparently concordant with its phosphorylation on N-terminal serine residues in HFFF-2 cells, it did not require the phosphorylation of Ser15 or Ser20 by ATM, a cellular kinase known to phosphorylate and promote the stabilization of p53 in response to DNA damage.
  Evidence (PMID 15254178; Homo sapiens, HaCaT cell): Deltanp63 transcriptionally regulates atm to control p53 serine-15 phosphorylation. We next aimed to identify novel factors that control damage-induced p53 phosphorylation in a keratinocyte model system, and discovered that the epithelial stem cell marker _Np63_ is a novel ATM regulator that controls p53 Serine-15 phosphorylation through transcription of the ATM kinase.
  Evidence (PMID 17967874; Homo sapiens, NCI-H1299 cell): The increased interaction between B56gamma and p53 after DNA damage requires ATM-dependent phosphorylation of p53 at Ser15.
  Evidence (PMID 17967874; Homo sapiens): In this study, we show that the increased interaction between B56gamma and p53 after DNA damage requires ATM-dependent phosphorylation of p53 at Ser15.
  Evidence (PMID 20663147; Homo sapiens): Deltanp63 transcriptionally regulates atm to control p53 serine-15 phosphorylation.

Genes: ADCY1, ADCY10, ADCY2, ADCY3, ADCY4, ADCY5, ADCY6, ADCY7, ADCY8, ADCY9, AKT1, APC, ATM, AXIN1, BCL2, BRAF, CCK, CCKAR, CCKBR, CCL20, CCR6, CREB1, CTNNB1, CXCL1, CXCL12, CXCR2, CXCR4, DVL1, EGFR, ERBB2, FFAR2, FFAR3, FZD6, FZD7, GAST, GCG, GHRL, GHSR, GLP1R, GNA13, GNAI1, GNAI3, GNAQ, GNAS, GPR84, GRB2, GSK3B, IGF1R, IGF2, IRS2, KRAS, LEF1, LRP5, MAP2K1, MAP2K2, MAPK1, MAPK3, MYC, PIK3CA, PLCB1, PRKACA, PRKCA, PTEN, PTGER2, PTGES, SMAD3, SMAD4, SMO, SOS1, TGFB1, TGFBR1, TP53, WNT1, WNT3

Pathway: GPCR_CRC (part 1 of 2)
SIGNOR pathway: SIGNOR-GPCR_CRC

Role of GPCRs in Colorectal Carcinoma (CRC)